Regulon: NtrC regulon
Species: Azoarcus sp. EbN1
Database: RegPrecise 3
Biological process: Nitrogen assimilation
Effector: Phosphorylated NtrB, signal histidine kinase
Regulator family: Fis
Regulator locus tag: ebA4116
Regulog: NtrC - Various betaproteobacteria
Regulator type: Transcription factor
Regulation mode: activator (repressor)
Size: 10 genes in 5 operons
Method: comparative genomics reconstruction; positions are relative to the first gene's start codon

Regulated operons:
Operon CHP02001-glnK-amtB
  Site: CGCACCGTTCCGGTGCA at 20 (score 5)
  CHP02001 (ebA3154): Conserved hypothetical protein CHP02001
  glnK (ebB95): Nitrogen regulatory protein P-II
  amtB (ebA3151): Ammonium transporter
Operon ntrC
  Site: CGCACCAAAAAAGTGCA at -23 (score 5.3)
  ntrC (ebA4116): Nitrogen regulation protein NR(I), Fis family
Operon glnA-ntrZ-ntrB
  Site: TGCACCATGATGGTGCG at -253 (score 5.5)
  glnA (ebA4121): Glutamine synthetase type I (EC 6.3.1.2)
  ntrZ (ebA4118): Conserved hypothetical signal peptide protein
  ntrB (ebA4117): Nitrogen regulation protein NR(II) (EC 2.7.3.-)
Operon gltB-gltD
  Site: TGCACAGTTTTGGTGCG at -96 (score 5.2)
  gltB (ebA2252): Glutamate synthase, large chain (EC 1.4.1.13)
  gltD (ebA2251): Glutamate synthase, small chain (EC 1.4.1.13)
Operon amtB2
  Site: CGCACCGTAATTGTGCA at -159 (score 5.2)
  amtB2 (ebA4609): Ammonium transporter
